A KEGG ortholog group

[Pathways]
- Axon guidance (map04360)
- Cell adhesion molecules (map04514)

[Diseases]
- Neurodevelopmental disorder with movement abnormalities or hypotonia (H02397)

This ortholog is netrin-G2.
KEGG ortholog K16359
Symbol: NTNG2

[Genes in model organisms]
- Homo sapiens (human): NTNG2
- Mus musculus (house mouse): Ntng2
- Rattus norvegicus (rat): Ntng2
- Danio rerio (zebrafish): ntng2b

[References]
- Nakashiba T et al. Complementary expression and neurite outgrowth activity of netrin-G subfamily members. Mech Dev 111:47-60 (2002) PMID:11804778
